MNXR162785: Staphyloferrin A synthase

Reaction: staphyloferrin A (MNXM1105062) + 2 diphosphate (MNXM11) + 2 H(+) (MNXM1) + 2 AMP (MNXM728294) = 2 citrate (MNXM1107752) + 2 ATP (MNXM3) + L-ornithine (MNXM741175)
Mass and charge balanced.
Compounds:
- staphyloferrin A (MNXM1105062; chebi:142973), C17H19N2O14, charge -5, SMILES O=C([O-])C[C@@](O)(CC(=O)NCCC[C@@H](NC(=O)C[C@@](O)(CC(=O)[O-])C(=O)[O-])C(=O)[O-])C(=O)[O-]
- diphosphate (MNXM11; chebi:33019), HO7P2, charge -3, SMILES [H]OP(=O)([O-])OP(=O)([O-])[O-]
- H(+) (MNXM1; mnx:PROTON), H, charge 1, SMILES [H+]
- AMP (MNXM728294; chebi:456215), C10H12N5O7P, charge -2, SMILES NC1=NC=NC2=C1N=CN2[C@@H]1O[C@H](COP(=O)([O-])[O-])[C@@H](O)[C@H]1O
- citrate (MNXM1107752; chebi:16947), C6H5O7, charge -3, SMILES O=C([O-])CC(O)(CC(=O)[O-])C(=O)[O-]
- ATP (MNXM3; chebi:30616), C10H12N5O13P3, charge -4, SMILES NC1=NC=NC2=C1N=CN2[C@@H]1O[C@H](COP(=O)([O-])OP(=O)([O-])OP(=O)([O-])[O-])[C@@H](O)[C@H]1O
- L-ornithine (MNXM741175; chebi:46911), C5H13N2O2, charge 1, SMILES [NH3+]CCC[C@H]([NH3+])C(=O)[O-]

The same reaction in each source database:
- BiGG STAS (Staphyloferrin A synthase): 2 AMP C10H12N5O7P + 2 Diphosphate + Staphyloferrin A = 2 ATP C10H12N5O13P3 + 2 Citrate + 3 H+ + Ornithine
